13-[O(2')-beta-D-glucopyranosyl-beta-D-glucopyranosyloxy]docosanoate O(6'),O(6'')-diacetate (cpd26861) in ModelSEED biochemistry

formula C38H67O15, charge -1, mass 764.0; SMILES CCCCCCCCCC(CCCCCCCCCCCC(=O)[O-])O[C@@H]1O[C@H](COC(C)=O)[C@@H](O)[C@H](O)[C@H]1O[C@@H]1O[C@H](COC(C)=O)[C@@H](O)[C@H](O)[C@H]1O; InChIKey LGIFCELMJBBHMO-SGQFWHNCSA-M

Synonyms: 13-sophorosyloxydocosanoate 6',6''-diacetate; 13-sophorosyloxydocosanoate diacetate

MetaCyc DIGLUCODIACETYL-DOCOSANOATE

Formed in:
- Acetyl-CoA + 13-[O(2')-beta-D-glucopyranosyl-beta-D-glucopyranosyloxy]docosanoate O(6'')-acetate <=> CoA + 13-[O(2')-beta-D-glucopyranosyl-beta-D-glucopyranosyloxy]docosanoate O(6'),O(6'')-diacetate (rxn19482, EC 2.3.1.-)
Consumed in:
- H2O + 13-[O(2')-beta-D-glucopyranosyl-beta-D-glucopyranosyloxy]docosanoate O(6'),O(6'')-diacetate => Acetate + H+ + 13-[O(2')-beta-D-glucopyranosyl-beta-D-glucopyranosyloxy]docosanoate O(6'')-acetate (rxn19484, EC 3.1.1.6)